Curated chemical-gene interactions, Comparative Toxicogenomics Database
Organism: Rattus norvegicus

The compound binds to protein:
- Chrm3 (PMID 12435818)

Effects on cell and tissue processes:
- [the compound co-treated with AM 251] inhibits the reaction [Carbachol affects excitatory postsynaptic potential], in Mesencephalon (PMID 18678620)
- the compound promotes the reaction [AM 251 inhibits the reaction [Carbachol affects inhibitory postsynaptic potential]], in Mesencephalon (PMID 18678620)

Compound: Gallamine Triethiodide (MeSH D005703)
